Paper: PMC5586250
Pathway figure: Synthesis of a novel polycyclic ring scaffold with antimitotic properties via a selective domino Heck–Suzuki reaction
